Regulon: LrpC regulon
Species: Bacillus subtilis 168
Database: DBTBS 4.1
Description: the first Lrp (Leucine responsive regulatory protein) detected in Gram-positive bacteria; can repress genes when expressed in E. coli
Regulator gene: transcriptional regulator (Lrp/AsnC family)
Factor type: Lrp/AsnC
Consensus sequence: curved region
Positions: relative to the transcription start

Repressed targets (1):
- lrpC, transcriptional regulator (Lrp/AsnC family): SigA promoter, site TTTCATTTTATACTA at -134:-120, Beloin C, et al. (1997): DB HB
